CDHR1 (Homo sapiens): relations recorded in Comparative Toxicogenomics Database
Pathway Commons computed the links between genes from records about chemicals. Many just mean that two genes share a chemical or a treatment in the cited papers.

CDHR1 has its expression controlled by NOG [PMID 27188386]; TGFB1 [PMID 30165855].
CDHR1 is affected by 17beta-estradiol [PMID 30165855]; 2,3,7,8-tetrachlorodibenzodioxine [PMID 21296121, 32109520, 33387578]; 4,4'-sulfonyldiphenol [PMID 31601247]; CGP 52608 [PMID 28238834]; Lactic Acid [PMID 30851411]; N(alpha)-methyl-L-tryptophan [PMID 31054353]; acrylamide [PMID 32763439]; aflatoxin B1 [PMID 27153756]; benzo[a]pyrene [PMID 27901495]; bis(2-ethylhexyl) phthalate [PMID 31163220]; bisphenol A [PMID 31601247]; cadmium atom [PMID 35301059]; dorsomorphin [PMID 27188386]; ethylparaben [PMID 37690743]; fonofos [PMID 22847954]; formaldehyde [PMID 27905399]; fulvestrant [PMID 31601247]; niclosamide [PMID 36318118]; parathion [PMID 22847954]; phenylmercury acetate [PMID 26272509, 27188386]; sodium arsenite [PMID 34032870]; sunitinib [PMID 31533062]; terbufos [PMID 22847954]; triphenyl phosphate [PMID 28934090]; valproic acid [PMID 26272509, 27188386, 29154799].
CDHR1 is in a complex with RORA.